perfluorooctanesulfonamide (part 2 of 2)
Danio rerio, Comparative Toxicogenomics Database, MeSH C063900

- ccdc80, cckb, ccn1, ccn2a, ccndx, ccnjl, ccser2a, cct2, cd63, cd9b, cdc42bpb, cdh5, cdk6, cdkn1bb, cdkn1ca, cdon, cebpd, cebpg, celsr1b, cenpe, cep131, cep350, cep85, cep85l, cers2a, cfap298, ch25hl1.1, chchd2, chd2, chka, chl1a, chmp1b, chp2, chst2a, cica, cisha, cishb, cited2, cited4a, clcn7, cldc1, cldn3c, cldn5b, cldne, clint1a, cnbpb, cnga2b, cnnm2b, col12a1a, col12a1b, coq10b, coq8aa, cox17, cox4i1l, cpt1ab, cpt1b, cpvl, cracdlb, creb3l3b, creb3l3l, crebbpb, crebl2, crebrf, creg1, crema, crlf3, cry1b, crybg1a, csrnp1b, csrp1a, cst14a.2, ctdsp1, ctdspla, ctsa, ctsd, ctsf, ctsh, ctsl.1, ctsz, cul1b, cul4b, cxcr3.3, cyb561a3b, cyfip1, cyp1b1, cyp26b1, cyp26c1, cyp2aa9, cyp2v1, cyp3a65, cyt1l, DAP1B, dapk2a, dars1, dbx1a, dctd, ddit3, ddx11, dedd2, depdc1, desma, dhdh.1, diablob, dio3b, dla, dlb, dlc, dld, dll4, dmd, dok7a, dpp7, dre-mir-29b-1, dstyk, dtnba, dtnbp1a, dub, dusp1, dusp16, dusp22a, dusp6, dvl2, e2f7, edf1, edn1, eef1a1l1, eef1da, eef1g, eef2k, eepd1, efcc1, efnb2a, egfl7, egfra, egln1b, egln2, egr2a, ehbp1l1a, eif2ak1, eif2b2, eif2b4, eif2s1b, eif2s3, eif3c, eif3g, eif3m, eif3l, eif4ebp3, eif5a, elavl3 (PMID 39104825)
- ell, emp2, en1b, enc3, eno3, epas1a, epas1b, epb41a, epb41l4a, epdl1, epdl2, epha2a, epha4l, eprs1, erfl3, erich3, esm1, ets2, etv5a, etv5b, exoc7, eya2, ezh1, fabp1b.2, fabp3, fam117ba, mims1a, mims2, fat1a, fat4, faua, fblim1, fbp1a, fbxl5, fbxo34, fermt1, fgfr2, fgfr3, fibinb, flcn, flna, flnca, flt4, fmr1, fnip1, fosab, fosl1a, fosl2, foxd1, foxk1, foxn2b, foxn4, foxo1a, foxo4, fpgs, fras1, frem2a, frmd4a, fryl, fsta, fth1a, fuca1.2, fxr1, fxr2, fzd4, fzr1a, g6pc1a.1, gab1, gabarapb, gad3, gadd45aa, gadd45ab, gadd45ba, gadd45gb.1, galcb, gapdh, gars1, gas2l1, gatad2ab, gbx1, gcgb, gcgra, gclc, gdf11, gdpd5a, ghra, gigyf1a, ginm1, gja2, glb1l, gli1, gli2a, glmp, gm2a, gnav1, gnmt, gnpda1, gnpda2, gnsb, gpr137, gpt2, grapa, grifin, gse1b, gsr, gsx1, gtpbp1, guk1a, gys1, h1l1, hace1, hagh, hao1, hax1, hbegfa, hbp1, hdac4, hdac9b, hectd1, helt, hemk1, her4.1, her4.3, her4.4, herc4, herpud1, hes6, hexb, hhip, hhla2a.1, hibadha, hif1al2, hif1an, higd1a, hipk3a, hipk3b, hist1h2a10, hist2h2l, hivep1, hk1, hlfa, hlx1, hmgcrb, homer3b, hoxb10a, hoxb1b, hoxb2a, hoxb3a, hoxb8a, hoxc1a (PMID 39104825)
- hoxc8a, hoxd10a, hps4, hs1bp3, hs2st1a, hsd17b14, hsp70.2, hsp90ab1, hspa4a, hspa8, hspa8b, hspa9, hspb2, hspb8, hspbp1, hsph1, hyal1, iars1, id3, ier2a, ier2b, ier5, ifngr1, igdcc3, igf2bp1, igf2r, il10rb, il6st, ilk, immp1l, immt, inavaa, inhbb, inppl1a, insm1a, insm1b, insra, insrb, ints1, invs, ipo13b, ipo7, irf2bp2b, irf7, irs1, irs2b, irx3a, isca1, iscub, isg15, itga5, itgb4, itpkcb, jag1a, jag2b, jak1, jam3b, jdp2b, jmjd1cb, jmjd8, jph1a, jph1b, jph2, jun, jund, kank1a, kansl1b, kat5a, kdm2ab, kdm4ab, kdm6al, kiaa0232, kidins220a, kif2a, kitlgb, klf15, klf3, klf6a, klf7a, klhl31, klhl43, kmt2e, kmt5c, kpnb1, kxd1, lama4, lama5, lamp2, lamtor3, larp1b, larp4b, lbx1b, ldb3b, leng9, lepr, lfng, lgmn, lhx5, limch1a, limk2, lin28ab, lipea, lipg, llgl2, lmbrd2a, lmo7a, lmx1ba, lnpep, lpin1a, lpla, lpp, lrmda, lrp10, lrp2a, lrp5, lrrc58b, lrrn1, lsm12b, lsp1a, lxn, lzts2a, macc1, mala.2, manba, map1lc3cl, map7d1a, mapkapk2a, mark4b, mars1, masp2, matn3b, mcamb, mcl1a, mcrip2, mcur1, mdka, mecp2, mef2ca, mef2d, meis1a, meis3, metap1, mettl16, mex3b, mgaa, mgst1.1, mgst3b, mib1, mibp2, mical2b (PMID 39104825)
- micu2, mideasb, mir199-1a, misp, mknk1, mknk2a, mkrn1, mlc1, mlip, mllt10, mlycd, mmadhcb, mmp30, mmut, mnta, mob3a, mpi, mrc1b, mrm3b, mroh1, mrtfab, mss51, msx1b, mtdha, mterf3, mthfd2, mthfr, mto1, mtus1b, mxd3, myb, mybl1, mybpc2a, mybpc2b, mych, mycla, mycn, myct1a, myh10, myh6, myh7l, myl9b, mylk3, myo5c, myoc, myom2a, myot, myoz3a, myt1b, naca, nadkb, naga, napsa, aspnat, nav2b, nbr1a, nbr1b, ncoa3, ncoa4, ndel1b, ndnf, ndrg1b, ndufaf7, nek7, nenf, neo1a, nes, neurod4, neurog1, nexn, nfatc2ip, nfatc3a, nfe2l2b, nfil3, nhlh2, nin, nkd1, nktr, nln, nme2b.1, nod2, notch1b, notch3, notum2, nova2, npc1, npl, nppa, nppal, nppb, npr3, nr1h5, nr2e1, nr2f6b, nr3c1, nr4a1, nrap, nrarpa, nrarpb, nrf1, nrip1b, nrp2a, nrsn1, nt5c3a, ntd5, ntn1a, nuak2, nudcd3, nup214, nupr1b, oatx, ogdha, oit3, olig2, olig3, optn, oser1, ostm1, oxct1a, oxsm, pabpc4, pacc1, pah, paics, palld, pam, pappaa, pard3ab, parietopsin, pax3a, pcdh18a, pcdh18b, pck1, pcxb, pdap1b, pdcd4b, pde3a, pde3b, pde4ca, pdgfra, pdk2a, pdk2b, pdk4, pdpk1a, pecam1a, peds1b, peli1b, pepd, per1b, perm1b (PMID 39104825)
- pet100, pfkfb4a, pfkmb, pgam1a, pgm1, phactr2, phgdh, phlpp1, phox2bb, phtf1, pi4k2a, pierce1, pik3cb, pik3ip1, pim1, pim3, pkp3b, pla2g15, plcb3, plcd1a, pld2, plecb, plekha5, plekhh1, plin3, plk3, plod1a, plp1a, plvapb, plxnb2a.1, pmp22b, pms2, pnp5b, pnpla7b, polr3e, ponzr3, ponzr4, popdc3, porb, pou2f2a, pou2f2b, pou3f1, pou3f3b, ppargc1b, ppat, ppfibp1a, ppiaa, ppifb, ppm1h, ppm1ka, ppm1kb, ppp1cb, ppp1r12a, ppp1r13ba, ppp1r13bb, ppp1r15b, ppp1r16b, ppp1r27a, ppp1r27b, ppp1r37, ppp1r3aa, ppp1r3ab, ppp1r3cb, pptc7a, prdm12b, prelid1a, prelid3b, prkab1a, prkar1aa, prkg1b, prl, prodha, prodhb, proser3, prr36a, prss59, prx, psat1, psen2, ptenb, pter, ptgs2b, ptpn13, ptpn21, ptprfb, ptprsa, ptprua, pttg1ipb, pxna, qdpra, qkia, rab11fip1a, rab32a, rack1, ralab, rasa1b, rasa4, rasd1, rasip1, rassf8b, rbbp6, rbm10, rbm20, rbm47, rbms2a, rbms2b, rbpjb, reep5, relb, reps1, rfx1b, rgcc, rgs4, rhbdd1, rhcga, rhov, rimoc1, rims4, rin2a, riok3, rlf, rnaseka, rnaset2, rnd3a, rnf103, rnf24, rnf25, rnf38, robo4, rpl10, rpl10a, rpl11, rpl12, rpl13, rpl13a, rpl15, rpl17, rpl18, rpl19, rpl21, rpl22, rpl22l1, rpl23, rpl23a, rpl24, rpl27, rpl28, rpl3, rpl30, rpl31 (PMID 39104825)
- rpl32, rpl35, rpl35a, rpl36, rpl36a, rpl37, rpl39, rpl4, rpl5a, rpl5b, rpl6, rpl7, rpl7a, rpl8, rplp0, rplp1, rplp2a, rps10, rps11, rps12, rps13, rps14, rps15, rps16, rps17, rps19, rps2, rps20, rps21, rps23, rps24, rps25, rps26, rps26l, rps27a, rps27l, rps28, rps29, rps3, rps3a, rps4x, rps5, rps6, rps7, rps8a, rps9, rpsa, rpusd4, rrad, rraga, rragca, rspry1, rsrp1, rtn4rl2a, rx1, rybpb, ryr3, s100v1, s100z, sall3a, saraf, sars1, sat1a.1, sat1a.2, sbno2b, scamp4, scarb2b, sccpdhb, scg2b, scrt2, sdr16c5a, sdr39u1, sec14l1, sec16b, sec61a1a, sele, selenop2, sema4bb, septin9a, septin9b, serbp1a, serpine1, serpinh1b, sesn2, setbp1, sfxn2, sgk1, sgk2b, sgk3, sgms1b, sgsh, sh3bp4a, mnmip1, shisa10.1, shmt1, shroom2a, sik1, sik2b, sil1, sinhcaf, sipa1l1, sirt1, six4a, skib, slc11a2, slc12a3, slc12a7a, slc12a7b, slc12a9, slc13a2, slc15a4, slc16a3b, slc16a6b, slc16a9a, slc1a3a, slc1a5, slc22a31, slc22a7a, slc23a2, slc25a25a, slc25a33, slc25a38a, slc25a40, slc25a47a, slc25a5, slc25a55b, slc26a5, slc2a12, slc2a1b, slc2a3a, slc2a4rg, slc30a1a, slc30a4, slc31a2, slc35f6, slc38a2, slc38a3b, slc38a4, slc38a5a, slc45a2, slc48a1a, slc49a4, slc4a2a, slc4a4b, slc52a3-2b, slc66a1, slc6a16b, slc6a17, slc7a1b, slc7a7 (PMID 39104825)
- slit3, smad1, smad3b, smad7, smad9, smo, snai1b, snx9b, socs3b, sorbs1, sorbs2b, sos1, sox10, sox19a, sox2, sox21a, sox3, sox9b, sp8a, spata13, specc1la, spen, spg11, spg21, spi1b, spink2.1, spns1, sptb, sptlc1, sqor, srlb, st8sia2, stab1, stab2, stac3, stag2b, stambpa, stard13a, stard13b, stard7, stc2a, stk11ip, stk26, stk36, stmn4l, stx11b.1, styxl2, suclg1, suds3, sulf1, sult1st5, supt3h, svila, swi5, sycp1, syngr2a, synm, synpo2la, syt13, taok1b, tars1, tasora, tax1bp1b, tbc1d1, tbc1d15, tbc1d9b, tbk1, tbx15, tbx21, tbx2b, tcap, tcea3, tcf12, tcima, tcirg1b, tdh, tead1b, tet2, tet3, tex264a, tfap4, tfe3a, tgm1l1, thbs1b, ticam1, tie1, tifa, tjp3, tktb, tle3a, tle3b, tm6sf2a, tmem11, tmem110l, tmem115, tmem131, tmem176l.1, tmem184a, tmem238a, cdc50ab, tmem30b, tmem64, tmem82, tmem86b, tmem9b, tmprss4a, tnfrsf9a, tnni4a, tnni4b.1, tnni4b.2, tnrc18, tnrc6c2, tns1b, tns2b, tob1b, tomm20b, toporsa, tox3, tp53inp1, tp63, tpgs2, tpm4a, tpmt.1, tpt1, tpte, traf6, trib3, trim55b, trim63b, trip11, trpv6, tsen34, tspan17, tspan33a, tspan3a, txlnbb, txnb, tyrp1a, uap1l1, uba52, ubap2b, ubb, ube2e1, ubtf, uckl1b, ucp1, ucp3, ugp2b, uncx, uncx4.1, unkl (PMID 39104825)
- uraha, ush1c, usp25, usp28, usp2a, usp54a, usp8, utrn, vac14, vdac2, vegfaa, vegfab, vgf, vhl, vim, vps13a, vps37a, vps39, vta1, vwa5a, wasf3b, washc2c, washc5, wbp1, wdr45b, wdr81, wdr91, wdtc1, wipi1, wnk1b, xbp1, xirp2a, xirp2b, xpnpep1, xpo6, zbtb16b, zbtb18, zbtb4, zbtb7b, zc3h12ab, zeb2a, zfand2a, zfand5b, zfhx3a, zfhx3b, zftraf1, zhx3a, zhx3b, zic1, zmp:0000000529, zmym2, znf219, znf503, znf638 (PMID 39104825)
- a1cf, aatf, abca1b, abi1a, abt1, abtb2a, abtb2b, acacb, acer1, acin1b, acsl4a, acsl5, acvr1ba, acvr1l, add3b, adipor2, admp, adora2ab, afap1l2, agr1, ahctf1, ahi1, ak3, akap12b, akap17a, akap1b, akt1s1, alas1, alcamb, aldob, aldocb, alox5b.3, ampd2a, anapc7, angptl4, ankhd1, ankrd11, ankrd49, anln, anp32b, anp32e, anxa1a, anxa1b, apbb1ip, apela, api5, aqr, arhgdig, arid3b, arl5c, armc9, armh3, arnt, arrdc3a, arrdc3b, asah1a, asb11, asph, atf7ip, atosa, atp1a1a.1, atp1b1a, atp2b1a, atp2b4, atp6v0cb, auts2b, axin1, b3gnt2b, bahd1, baz2a, bicdl2l, bicra, blf, bmp2b, bmp4, bmp7a, bmpr1ab, bmpr1ba, bms1, bnip4, bop1, brd2b, brd4, brd7, btbd10b, btg3, bud13, bud31, ca9, cab39, cacna2d3, cactin, calm1a, camk1b, camk1gb, camsap2a, caprin1b, carhsp1, cars2, casp8ap2, cast, castor2, cbfa2t2, cbsb, cbx1a, cbx3a, ccdc34, ccdc59, ccdc86, ccna1, ccnd1, ccng2, ccni, ccnl1a, ccnp, ccnt2b, cd2bp2, cd44a, cdc25b, cdc40, cdc5l, cdc6, cdc73, cdca3, cdca7a, cdh1, cdh2, cdh6, cdt1, cdx4, cdyl, cebpa, cebpb, cebpz, cecr2, celsr1a, cers2b, cert1a, cfap410, cgnl1, chac1, chaf1a, chd7, chfr, chl1b, chrd, ciarta, cirbpb, cited4b, ckap2l (PMID 31706782)
- ckap4, cldn2, clk4a, ift38, cndp2, cnot1, cnot3a, mt-co1, cpsf2, cpsf6, crabp2b, crk, cry2, crybg1b, cst3, cstf3, ctnnd1, ctsc, ctsla, ctsll, cwc22, cwc25, cwf19l2, cxcl12a, cxcl14, cxcr4a, cyp11a1.1, cyp24a1, cyp26a1, cyp2k16, cyp2x6, daam1a, dact2, dag1, dbf4b, dbt, dcbld1, ddb1, ddit4, ddx10, ddx17, ddx18, ddx19b, ddx21, ddx23, ddx27, ddx4, ddx42, ddx43, ddx46, ddx47, ddx54, dek, dhx16, dhx32a, dhx37, diabloa, dis3l2, dkc1, dleu7, dlgap5, dmtf1, dnajb1b, dnajc1, dnajc5ab, dnase1l4.1, dnmt3bb.2, dnttip2, drll.3, dspa, dus1l, dus3l, dvl3a, dzip1, eaf2, ebna1bp2, ednraa, ednrab, edrf1, efhd1, egln3, eif1ad, eif2s1a, eif3f, eif3i, eif3a, eif4e1b, eif4e2rs1, eif4ebp3l, elf2b, ell2, eloa, elp5, eno1a, entpd1, epcam, ephb3a, ephx5, eppk1, erf, esf1, ess2, etv4, eve1, evpla, exosc10, f2, fam133b, farp1, farp2, fbp1b, fbh1, fbxo32, fbxo5, fdx1, fetub, fgf24, fgfr1a, fgfr4, fn1a, fn1b, fnbp1l, foxa, foxa2, foxa3, foxc1a, foxd5, foxh1, foxi1, foxk2a, foxk2b, frzb, fscn1a, fstl1a, fthl27, ftr82, ftr83, ftr86, fuca1.1, fzd7a, fzd7b, g0s2, g2e3, gabpb2a, gapdhs, gata2a, gata3, gata5, gata6, gbp (PMID 31706782)
- ggnbp2, gins3, gjc4b, gkap1, gli2b, glud1a, glula, glyr1, gmnn, gna13a, gna14, gna15.1, gnaia, gngt2a, gnl2, golga5, golga7ba, golgb1, gpa33a, gpatch1, gpatch2, gpia, gps2, gpx7, greb1l, gsc, gtpbp4, gyg1a, h1-0, h1-10, H3F3A, h3f3d, hcfc2, hdac5, her1, her11, hic1l, hif1ab, hif1al, hip1rb, histh1l1, hkdc1, hmga1a, hmgb2a, hmgb3b, hnf1ba, hnf4a, hnrnpa1a, hnrnpca, hnrnpl2, hnrnpua, hnrnpub, hnrnpul1, homeza, hoxb7a, hsd17b12a, hsd17b2, hsd3b2, hsf1, hsp70.1, hsp70.3, hsp70l, hsp90aa1.2, hspa5, hspb1, htatsf1, ifi30a, ift70, igf2b, igfbp1a, igsf3l, ik, il17rd, ildr1a, ilf3b, ing1, ing5b, ing3, ino80c, insb, irf2a, irf6, irs2a, irx1b, irx7, ism1, itsn1, itsn2b, iws1, jarid2b, jmjd6, kansl2, kat7b, kdm4b, kdm5ba, kdm6a, kdm6ba, kdm7aa, khdrbs1a, khdrbs1b, khnyn, kif20bb, kif23, kif26ab, klf2a, klf2b, kmt2a, kmt5ab, knop1, kpna4, kri1, krr1, krt17, krt18a.1, krt5, krt8, krt92, krt97, krt99, l3mbtl1b, lama1, lamb1a, lamc1, lbr, ldhba, lft1, lin28ab, loxl5b, lrp1ab, lrp6, lrrc59, lrwd1, lsm14aa, ltv1, lyar, macrod2, mafba, magi1b, mak16, maml3, maoa, maptb, marcksl1a, marcksl1b, mast1b, matr3l1.2, mau2, mbd1b, mboat1, mbtps1, mcl1b (PMID 31706782)
- mdn1, meaf6, med12, meox1, mertka, metap2b, metrnlb, mfap1, mfge8b, mid1ip1a, mief2, mixl1, mknk2b, mmadhca, mn1b, mns1, mob2a, morf4l1, mos, mphosph10, mpp1, msantd1, msgn1, mt2, mta3, mttp, mvp, mxtx1, mybbp1a, myclb, myf5, myh14, nanog, nars1, nat10, nckap5l, nucleolin, ncoa1, ncoa2, ndrg1a, nedd9, nelfcd, net1, nf2b, nfe2l2a, nfxl1, nipsnap3a, nkap, nob1, noc2l, noc3l, nog1, nolc1, nom1, nono, nop14, nop16, nop53, nop56, nop58, notch1a, noto, npat, npm1a, npm2b, nr6a1a, nrbp2a, nrg1, nsa2, nsrp1, nt5c2a, nt5c2b, nt5dc2, nucks1a, numbl, nup98, oclnb, oga, onecut1, osbpl10b, osbpl2b, otx1, otx2a, ovol1a, p4ha1a, p4ha1b, p4ha2, pabpc1a, pabpn1l, pacsin1b, pak2b, palm1b, pard3ba, pax6b, pbx4, pcbp2, pcdh8.1, pck2, pcnt, pcsk6, pdcd11, pde7a, pelp1, pfkfb3, phc2a, phf23a, phf3, phf6, pho, phox2a, pias4a, pid1, pim2, pinx1, pkdccb, pkma, pkp1b, plcg2, plekhm1, plekhn1, plod2, pnn, pno1, pnrc2, poldip3, polr1f, polr1g, polr3gla, ponzr5, pou5f3, ppan, ppdpfb, ppfibp1b, ppig, ppl, ppm1g, ppme1, ppp1caa, ppp1r13l, ppp1r14c, ppp1r15a, ppp1r3ca, ppp2cab, ppp2cb, prc1a, prdm14, prickle1a, prickle1b, prpf3, prpf38a (PMID 31706782)
- prpf38b, prpsap1, prr12a, psap, ptbp1b, ptgdsa, ptgdsb.2, ptk7a, ptprk, pum2, pum3, pwp1, pxk, pycr1b, pycr3, rab6bb, rabac1, racgap1, rad23b, raf1b, ranbp1, rasal2, rbbp8nl, rbm19, rbm22, rbm26, rbm28, rbm38, rbm48, rbm8a, rbpms2b, rcl1, rcor1, rdh10a, rdh10b, reep3b, rela, rerea, rest, rexo4, rfx2, rfx4, rgl1, rif1, rimkla, riox1, ripply1, rltgr, rmnd5b, rn7sk, rnf19a, rnpc3, robo1, robo3, rock2b, ror2, rp9, rpl18a, rplp2b, rprd2b, rps18, rps27.1, rps27.2, rreb1a, rreb1b, rrm2b, rrp1, rrp36, rrp9, rsf1b.1, rsl1d1, rsl24d1, rsrc1, rsrc2, rtf2, rax, rxrgb, s100a1, s100u, safb, sall4, sap18, sarnp, sart3, sash1a, scaf1, scaf11, scamp2l, sclt1, sdad1, sdc4, sec61a1b, sec62, sema6d, septin12, septin15, septin6, septin8a, serinc5, sesn3, setx, sf1, sf3a3, sf3b1, sf3b2, sfrp1a, sgo1, shisa2a, shq1, sinhcafl, sirt6, six7, ska1, slc13a4, slc16a1b, slc16a3b, slc16a9b, slc1a4, slc20a1b, slc20a2, slc22a5, slc25a36b, slc25a42, slc30a1b, slc31a1, slc38a5b, slc3a2a, slc3a2b, slc43a2b, slc7a3a, slc7a6, slc7a8a, sltm, slu7, smad4a, smarcd1, smc1al, smg7, smurf1, snai1a, snap29, snapc1b, snrnau11, snrnp200, snrnp40, snrpd1, snrpf, snw1, sox17, sox32 (PMID 31706782)
- sp5a, spata6l, sphk2, spry4, spsb4a, sptan1, sqstm1, srfbp1, srprb, srrm1, srrm2, srrt, srsf11, st6gal2a, stag2a, stard3nl, stard8, stau2, stk10, stk35, stk40, stm, stom, ston2, stox1, sult6b1, sumo1, supt5h, susd6, swap70b, vamp7, syncrip, syt1b, szl, taf3, tbc1d31, tbl1xr1a, tbx16, tbx16l, tbx3a, tbx6, tbxta, tcea1, tcf3a, tcf7l1a, llcp, tdgf1, tead1a, tent5ba, terf2, tfap2c, tfdp1b, tgif1, thrap3b, timm23a, tle2a, tll1, tma16, tmem179ba, tmem237b, tmem263, tmem63ba, tnpo2a, tob1a, tp53bp2a, tpi1b, tprb, tpx2, tram1, trim16, trim35-7, trim44, trim71, trioa, trmt6, trpm5, tsc1b, tsc22d2, tspan36, tspo, tsr1, ttf1.2, ttf1.6, tuft1a, tut1, txnipa, u2af2b, ubald1b, ube2g1b, ube2v2, ubn2a, ubxn6, uck2b, uhrf1, unc119b, uox, upf1, urahb, uso1, usp36, utp11, utp3, vangl2, vdac1, vdrb, ved, ventx, vezf1b, vox, vps72a, vps9d1, vrtn, vsig10, waca, waslb, wbp11, wdr43, wdr46, wdr75, wsb1, xpo1b, xrcc1, xrn1, xrn2, yap1, yipf4, yme1l1a, ypel3, ythdc1, zbtb17, zbtb3, zbtb48, zc3h4, zc4h2, zdhhc8b, zeb1a, zeb1b, zeb2b, zfand5a, zfp36l1b, zhx3b, zic2a, zic2b, zic3, chlsn, znf1005, znf16l, znf185, znf217, znf292b (PMID 31706782)
- znf395a, znf593, znf687b, znf703, znf710a, znf740a, znf800a, znf800b, znf865, znfl2a, znhit6, znrf2a, zp2.3, zswim5 (PMID 31706782)

Perfluorooctanesulfonamide affects the expression of mRNA:
- actc1b, atp1b3b, atp2a1, col11a1a, col14a1a, col1a1a, col1a1b, col1a2, col5a1, col7a1, col9a1b, cox6b1, ctslb, cygb1, cyt1, cyt1l, emp2, fabp2, hbae1.3, hbae3, hbbe3, he1.2, klhl31, krt4, limch1a, matn4, myhz1.1, myhz1.3, myl13, pes1, plecb, rpl27, rplp2a, rps23, rps26, surf6, tmsb4x, tnnt2c, tpm2, xirp2a (PMID 31706782)

Effects on cell and tissue processes:
- [perfluorooctanesulfonamide affects embryo development] which affects anatomical structure development, in Embryo, Nonmammalian, Eye (PMID 39104825)
- [perfluorooctanesulfonamide affects embryo development] which affects anatomical structure development, in Embryo, Nonmammalian, Heart (PMID 39104825)
- [perfluorooctanesulfonamide affects embryo development] which affects anatomical structure development, in Embryo, Nonmammalian, Yolk Sac (PMID 39104825)
- [perfluorooctanesulfonamide affects embryo development] which affects anatomical structure development, in Embryo, Nonmammalian, Brain (PMID 39104825)
- [perfluorooctanesulfonamide affects embryo development] which affects caudal fin development, in Embryo, Nonmammalian, Animal Fins (PMID 39104825)
- perfluorooctanesulfonamide affects embryo development, in Embryo, Nonmammalian (PMID 31706782, 39104825)
- [perfluorooctanesulfonamide affects embryo development] which affects skeletal system development, in Embryo, Nonmammalian (PMID 39104825)
- perfluorooctanesulfonamide results in decreased epiboly, in Embryo, Nonmammalian (PMID 31706782)
- perfluorooctanesulfonamide affects lipid metabolic process, in Embryo, Nonmammalian, Yolk Sac (PMID 31706782)
- [perfluorooctanesulfonamide affects lipid metabolic process] which results in increased abundance of Lipids, in Embryo, Nonmammalian, Yolk Sac (PMID 31706782)
- perfluorooctanesulfonamide results in decreased liver development, in Embryo, Nonmammalian, Liver (PMID 31706782)
